6-Methylpenicillin
KEGG compound C11756

[Properties]
- Formula: C10H13N2O4SR

[Comment]
- Generic compound in reaction hierarchy

[Cross-references]
- PubChem: 13920
- ChEBI: 2216
